Kinetic measurements of one enzymatic reaction
Escherichia coli: cyclopropane-fatty-acyl-phospholipid synthase (EC 2.1.1.79), cfa (P0A9H7), cfa (P0A9H8). Source: Isotope and elemental effects indicate a rate-limiting methyl transfer as the initial step in the reaction catalyzed by Escherichia coli cyclopropane fatty acid synthase (PMID 15491158).
  - forward direction; rate law Michaelis-Menten; recombinant; pH 7.5, 37 °C; kcat/Km(Se-Adenosyl-L-selenomethionine) 3833 ± 416.7 M^-1 s^-1, concentration(unknown compound) 1e-07 M, kcat 0.2167 ± 0.006667 s^-1, Km(Se-Adenosyl-L-selenomethionine) 5.64e-05 ± 6e-06 M, concentration(Se-Adenosyl-L-selenomethionine) 1e-05 to 0.000625 M, concentration(2-Oleoyl-1-stearoyl-sn-glycero-3-phosphoglycerol) 0.015 M

Reaction: Se-Adenosyl-L-selenomethionine + 2-Oleoyl-1-stearoyl-sn-glycero-3-phosphoglycerol <-> Unknown + Se-Adenosyl-L-selenohomocysteine (SABIO-RK)